Pathway: L-histidine biosynthesis
Organism: Thiocapsa roseopersicina

Class: Amino-acid biosynthesis

Sub-pathway: L-histidine from 5-phospho-alpha-D-ribose 1-diphosphate
Step 7 of 9: Histidinol-phosphate aminotransferase, gene hisC, UniProt Q9L6I2, EC 2.6.1.9
  L-histidinol phosphate + 2-oxoglutarate = 3-(imidazol-4-yl)-2-oxopropyl phosphate + L-glutamate [RHEA:23744]
  Cofactors: pyridoxal 5'-phosphate
Step 9 of 9: Histidinol dehydrogenase, gene hisD, UniProt Q9L6I1, EC 1.1.1.23
  L-histidinol + 2 NAD(+) + H2O = L-histidine + 2 NADH + 3 H(+) [RHEA:20641]
  Cofactors: Zn(2+)
